Pathway figure: S6K1 in Aging and Alzheimer’s Disease: Mechanistic Insights and Therapeutic Potential
Paper: The Role of S6K1 in Aging and Alzheimer’s Disease: Mechanistic Insights and Therapeutic Potential. Salvatore Oddo, et al. Int J Mol Sci. 2025 Jul;26(13). PMC12249378, F1
Candidate Homo sapiens genes, from OCR of the figure and alias matching: RALA, MAP4K3, ULK1, EIF4B, EEF2K

Caption: Schematic representation of S6K1 pathway
